TBC1D25 (Homo sapiens): relations recorded in Comparative Toxicogenomics Database
Pathway Commons computed the links between genes from records about chemicals. Many just mean that two genes share a chemical or a treatment in the cited papers.

TBC1D25 is affected by CGP 52608 [PMID 28238834]; FR900359 [PMID 37730182]; MeIQx [PMID 20816883]; N(alpha)-methyl-L-tryptophan [PMID 31054353]; benzo[a]pyrene [PMID 27901495, 30157460]; benzo[a]pyrene diol epoxide I [PMID 19150397]; doxorubicin [PMID 29803840]; methotrexate [PMID 24449571]; pinosylvin [PMID 23333577]; progesterone [PMID 18070364]; urethane [PMID 28818685].
TBC1D25 is in a complex with RORA.